Cdc2:Cyclin A:MCC:APC/C complex (Cdc2:Cyclin A:MCC:APC/C complex [cytosol])
Signalling relations curated in SPIKE. Organism: Homo sapiens.
Generated from Reactome Cdc2_Cyclin_A_MCC_APC_C_complex__cytosol_1

Complex with members: CDK1, MCC:APC/C complex